MNXR158593: Carnitine O-Palmitoyltransferase

Reaction: (R)-carnitine + All-cis-10,13,16,19-docosatetraenoyl-CoA = CoA + 10Z,13Z,16Z,19Z-Docosatetraenoylcarnitine
Mass and charge balanced.
Compounds:
- (R)-carnitine (MNXM1105737; chebi:16347), C7H15NO3, charge 0, SMILES C[N+](C)(C)C[C@H](O)CC(=O)[O-]
- All-cis-10,13,16,19-docosatetraenoyl-CoA (MNXM731010; biggM:CE4854), C43H66N7O17P3S, charge -4, SMILES CC/C=C\C/C=C\C/C=C\C/C=C\CCCCCCCCC(=O)SCCNC(=O)CCNC(=O)C(O)C(C)(C)COP(=O)([O-])OP(=O)([O-])OCC1O[C@H](N2C=NC3=C2N=CN=C3N)C(O)C1OP(=O)([O-])[O-]
- CoA (MNXM727276; chebi:57287), C21H32N7O16P3S, charge -4, SMILES CC(C)(COP(=O)([O-])OP(=O)([O-])OC[C@H]1O[C@@H](N2C=NC3=C2N=CN=C3N)[C@H](O)[C@@H]1OP(=O)([O-])[O-])[C@@H](O)C(=O)NCCC(=O)NCCS
- 10Z,13Z,16Z,19Z-Docosatetraenoylcarnitine (MNXM744523; biggM:M00261), C29H49NO4, charge 0, SMILES CC/C=C\C/C=C\C/C=C\C/C=C\CCCCCCCCC(=O)OC(CC(=O)[O-])C[N+](C)(C)C

The same reaction in each source database:
- BiGG HMR_2739 (Carnitine O-Palmitoyltransferase): Coenzyme A + 10Z,13Z,16Z,19Z-Docosatetraenoylcarnitine = L-Carnitine + All-cis-10,13,16,19-docosatetraenoyl-CoA
- BiGG HMR_2741 (Carnitine O-Acetyltransferase): Coenzyme A + 10Z,13Z,16Z,19Z-Docosatetraenoylcarnitine = L-Carnitine + All-cis-10,13,16,19-docosatetraenoyl-CoA
